MNXR102770: PI4P5K 16 0 18 2

Reaction: Phosphatidylinositol 4,5-bisphosphate (homo sapiens, C16:0, C18:2) + ATP = Pail345p hs 16 0 18 2 + ADP
Not balanced or not checked.

The same reaction in each source database:
- BiGG PI4P5K_16_0_18_2 (PI4P5K 16 0 18 2): ADP C10H12N5O10P2 + H+ + Pail345p hs 16 0 18 2[c] = ATP C10H12N5O13P3 + Phosphatidylinositol 4,5-bisphosphate (homo sapiens, C16:0, C18:2)
